Glycine biosynthesis in Staphylococcus aureus (strain bovine RF122 / ET3-1)

Class: Amino-acid biosynthesis

Sub-pathway: glycine from L-serine
Step 1 of 1: Serine hydroxymethyltransferase, gene glyA (SAB1997c), UniProt Q2YUJ1, EC 2.1.2.1
  (6R)-5,10-methylene-5,6,7,8-tetrahydrofolate + glycine + H2O = (6S)-5,6,7,8-tetrahydrofolate + L-serine [RHEA:15481]
  Cofactors: pyridoxal 5'-phosphate
  Location: Cytoplasm
  Function: Catalyzes the reversible interconversion of serine and glycine with tetrahydrofolate (THF) serving as the one-carbon carrier. This reaction serves as the major source of one-carbon groups required for the biosynthesis of purines, thymidylate, methionine, and other important biomolecules. Also exhibits THF-independent aldolase activity toward beta-hydroxyamino acids, producing glycine and aldehydes, via a retro-aldol mechanism.
  Evidence for the pathway: by sequence model
